N(7)-methylguanine-tRNA biosynthesis in Caulobacter sp. (strain K31)

Class: tRNA modification

Member: tRNA (guanine-N(7)-)-methyltransferase, gene trmB (Caul_0028), UniProt B0T162, EC 2.1.1.33
  guanosine(46) in tRNA + S-adenosyl-L-methionine = N(7)-methylguanosine(46) in tRNA + S-adenosyl-L-homocysteine [RHEA:42708]
  Function: Catalyzes the formation of N(7)-methylguanine at position 46 (m7G46) in tRNA.
  Evidence for the pathway: by sequence model
